Operon: mlaA
Organism: Escherichia coli K-12 MG1655
Source: RegulonDB 14.5
Location: 2464252-2465007, reverse strand
Promoter sequences: the transcription start is the capital letter

Genes in order:
1. mlaA (b2346): intermembrane phospholipid transport system - outer membrane lipoprotein MlaA

Transcription units:
- mlaA, from promoter mlaAp, start -128 from mlaA, sequence ttctgtttctatagaatcaagtagcctacagggcggcgattaccaggctatgatcaaatcAgcaaatcagggcgtctggac. Weak evidence.
